Cd226
Organism: Mus musculus
Protein name: CD226 antigen

Ligands in cell-cell communication lists:
1. Nectin2 (Nectin-2): listed by Baccin 2020, CellChatDB v2, ConnectomeDB2025, NicheNet v1, OmniPath ligrecextra; NECTIN signalling; cell-cell contact; KEGG: mmu04514; inferred from the human pair; stimulation; membrane ligand; curators' verdict: correct; PMID 15039383, 15607800, 30888046, 12913096, 21982860, 27192565, 15536144
2. Pvr: listed by Baccin 2020, CellChatDB v2, ConnectomeDB2025, NicheNet v1; PVR signalling; cell-cell contact; KEGG: mmu04514; membrane ligand; curators' verdict: correct; PMID 15034010, 15607800, 24658051
3. Itgb2 (Integrin beta-2): listed by LIANA mouse consensus, NicheNet v1
4. Itgal (Integrin alpha-L): listed by NicheNet v1
5. Itgal+Itgb2: listed by Baccin 2020; membrane ligand; curators' verdict: correct
6. Tigit (T-cell immunoreceptor with Ig and ITIM domains): listed by NicheNet v1; predicted